Gene cluster studied by experiment.
Organism: Lactobacillus casei
Genome: NC_008526.1, 2647312-2663903
Loci: LSEI_2661-LSEI_2676
Evidence: rapid plate method growth assay, adhesion assay
PMID: 30006634

Genes in order:

LSEI_RS12770, 1-984 (-): hypothetical protein
LSEI_RS12775, 1054-2979 (-): CAZyme, PL12_1
LSEI_RS12780, 2918-3265 (-): preprotein translocase subunit YajC
LSEI_RS12785, 3265-3735 (-): PTS fructose transporter subunit IIA
LSEI_RS12790, 3855-4670 (-): transporter, TC 4.A.6.1.14
LSEI_RS12795, 4660-5472 (-): transporter, TC 4.A.6.1.14
LSEI_RS12800, 5625-6125 (-): transporter, TC 4.A.6.1.14
LSEI_RS12805, 6225-7403 (-): CAZyme, GH88
LSEI_RS12810, 7400-8230 (-): hypothetical protein
LSEI_RS12815, 8445-9212 (+): transcription factor, MarR,DBD-SUPERFAMILY + 0040266
LSEI_RS12820 (kduI), 9486-10319 (+): 5-dehydro-4-deoxy-D-glucuronate isomerase
LSEI_RS12825 (kduD), 10354-11178 (+): signal transduction protein, CHASE2
LSEI_RS12835, 11946-12965 (+): signal transduction protein, PfkB
LSEI_RS12840, 13068-13712 (-): DNA alkylation repair protein
LSEI_RS12845 (rpiA), 13781-14470 (-): signal transduction protein, DeoRC
LSEI_RS12850, 14628-16592 (-): membrane protein

The entry described above is glycosaminoglycan degradation locus of Lactobacillus casei (PUL0021).